Complex: PAR cell polarity complex, PARD6B-PRKCZ variant
Organism: Homo sapiens
Complex Portal accession: CPX-6196
Also called: PAR6-PAR3-aPKC complex; apical polarity complex

Conserved serine/threonine kinase complex that localises at tight junctions where it is required for the establishment of a cell polarity axis during the cell division cycle of epithelial cells.

Properties: Two PAR3 genes (PARD3A-B), three PAR6 (PARD6A,B,G) and two aPKC/PRKC (PRKCI and PRKCZ) genes have been identified in humans. Every PAR6 and PRKC can function as part of the PAR polarity complex, while PARD3B does not seem to interact with aPKC/PRKCs.

Gene Ontology: tight junction (GO:0070160); PAR polarity complex (GO:0120157); protein serine/threonine kinase activity (GO:0004674); establishment or maintenance of epithelial cell apical/basal polarity (GO:0045197)

Components:
- PRKCZ (Protein kinase C zeta type, UniProt Q05513)
- PARD3 (Partitioning defective 3 homolog, UniProt Q8TEW0)
- PARD6B (Partitioning defective 6 homolog beta, UniProt Q9BYG5)

EC: 2.7.11.13
Rhea reactions: RHEA:17989, RHEA:46608
Reactome: R-HSA-419976, R-HSA-419984
Evidence: biological system reconstruction evidence based on paralogy evidence used in manual assertion (ECO:0005546)
References: PMID 18005931